iECW_1372: Transport; Inner Membrane
Organism: Escherichia coli W
7 reactions.

reaction | equation | compartment | EC | gene rule | PMID
Butyrate transport via proton symport, reversible (periplasm) | Butyrate (n-C4:0) [periplasm] + H+ [periplasm] ⇌ Butyrate (n-C4:0) [cytosol] + H+ [cytosol] | several | - | - | -
D-allose transport via ABC system (periplasm) | D-Allose [periplasm] + ATP [cytosol] + H2O [cytosol] → ADP [cytosol] + D-Allose [cytosol] + H+ [cytosol] + Phosphate [cytosol] | several | - | - | -
Xanthosine transport via proton symport (periplasm) | H+ [periplasm] + Xanthosine [periplasm] ⇌ H+ [cytosol] + Xanthosine [cytosol] | several | - | - | -
Uridine transport in via proton symport (periplasm) | H+ [periplasm] + Uridine [periplasm] ⇌ H+ [cytosol] + Uridine [cytosol] | several | - | - | -
S-methylmethionine permease (periplasm) | H+ [periplasm] + S-Methyl-L-methionine [periplasm] → H+ [cytosol] + S-Methyl-L-methionine [cytosol] | several | - | - | -
Acetoacetate transport via proton symport  (periplasm) | Acetoacetate [periplasm] + H+ [periplasm] ⇌ Acetoacetate [cytosol] + H+ [cytosol] | several | - | - | -
Cytidine transport in via proton symport (periplasm) | Cytidine [periplasm] + H+ [periplasm] ⇌ Cytidine [cytosol] + H+ [cytosol] | several | - | - | -